Organisms with evidence: Anaerotignum propionicum, Megasphaera elsdenii, Saccharomyces cerevisiae, Homo sapiens, Pseudomonas putida, Bos taurus, Streptomyces avermitilis, Rattus norvegicus
Source: MetaCyc
The source copy stores no step order; order and directions below are inferred from shared metabolites.

Steps:
1. acetyl-CoA + propanoate <=> acetate + propanoyl-CoA (EC 2.8.3.1)
   enzyme: propionate CoA-transferase [Clostridium propionicum], encoded by pct (Q9L3F7)
   enzyme: propanoate-CoA transferase [Megasphaera elsdenii], encoded by pct (G0VND6)
2. propanoyl-CoA + acetyl-CoA <=> 2-methylacetoacetyl-CoA + coenzyme A (EC 2.3.1.16)
   enzyme: 3-oxoacyl CoA thiolase [Saccharomyces cerevisiae], encoded by POT1 (YIL160C)
   enzyme: 2-methylacetoacetyl-CoA thiolase [Homo sapiens], encoded by ACAT1 (P24752); activated by K+ (allosteric)
3. H+ + NADH + 2-methylacetoacetyl-CoA <=> NAD+ + (2S,3S)-3-hydroxy-2-methylbutanoyl-CoA (EC 1.1.1.178)
   enzyme: 2-methylacetoacetyl-coenzyme A reductase, gene not recorded (protein 2-methylacetoacetyl-coenzyme A reductase subunit); inhibited by acetyl-CoA
   enzyme: 3-hydroxy-2-methylbutyryl-CoA dehydrogenase [Homo sapiens], encoded by HSD17B10 (Q99714)
   enzyme: 3-hydroxy-2-methylbutyryl-CoA dehydrogenase [Pseudomonas putida], encoded by fadB2x (Q88KS5)
4. (2S,3S)-3-hydroxy-2-methylbutanoyl-CoA <=> (E)-2-methylcrotonoyl-CoA + H2O (EC 4.2.1.150)
   enzyme: tiglyl-CoA hydrase, gene not recorded (protein enoyl-CoA hydratase subunit); inhibited by acetyl-CoA (competitive), propanoyl-CoA (competitive), 3-methylcrotonyl-CoA (uncompetitive), acetoacetyl-CoA (competitive)
   enzyme: 2-methyl-3-hydroxybutyryl-CoA hydro-lyase [Bos taurus], encoded by ECHS1 (Q58DM8)
   enzyme: Tiglyl-CoA hydratase [Pseudomonas putida], encoded by ech
5. (E)-2-methylcrotonoyl-CoA + a reduced electron-transfer flavoprotein <=> 2-methylbutanoyl-CoA + an oxidized electron-transfer flavoprotein + H+ (EC 1.3.8.5)
   enzyme: S-2-methylbutryl-CoA:FAD oxidoreductase [Streptomyces avermitilis], encoded by acdH (Q9XCG5)
   enzyme: S-2-methylbutryl-CoA:FAD oxidoreductase [Rattus norvegicus], encoded by Acadsb (P70584)
   enzyme: 2-methylbutanoyl-CoA dehydrogenase, gene not recorded (protein 2-methyl branched-chain Acyl-CoA dehydrogenase monomer); cofactors: FAD; inhibited by Hg2+, Ag2+, acetoacetyl-CoA, (E)-2-methylcrotonoyl-CoA
6. 2-methylbutanoyl-CoA + H2O => 2-methylbutanoate + coenzyme A + H+ (EC 3.1.2.-)
   enzyme: 2-methylbutanoyl-CoA thioesterase, gene not recorded

Genes (9): pct, POT1, ACAT1, HSD17B10, fadB2x, ECHS1, ech, acdH, Acadsb

The pathway described above is: propanoate fermentation to 2-methylbutanoate

Identifier: PWY-5109
Synonyms: propanoate fermentation to 2-methylbutyrate; propionate fermentation to 2-methylbutanoate; propionate fermentation to 2-methylbutyrate
Pathway class: Fermentation to Short-Chain Fatty Acids
Expected taxonomic range: Metazoa
